Prrx2 (MGI:MGI:98218)
Organism: Mus musculus
Type: Gene Ontology causal activity model

Annotated activities:
- Prrx2 acts causally upstream of or within artery morphogenesis [PMID 10664157]
- Prrx2 acts causally upstream of or within embryonic limb morphogenesis [PMID 9729491]
- Prrx2 acts causally upstream of or within positive regulation of smoothened signaling pathway [PMID 11532916]
- Prrx2 acts causally upstream of or within middle ear morphogenesis [PMID 9729491]
- Prrx2 acts causally upstream of or within positive regulation of mesenchymal cell proliferation (occurs in 1st branchial arch mandibular component mesenchyme) [PMID 11532916]
- Prrx2 acts causally upstream of or within inner ear morphogenesis [PMID 9729491]
- Prrx2 acts causally upstream of or within embryonic cranial skeleton morphogenesis [PMID 9729491]
- Prrx2 acts causally upstream of or within cartilage development (results in development of Meckel's cartilage) [PMID 9876178]
- Prrx2 acts causally upstream of or within embryonic skeletal system morphogenesis [PMID 9876178]